Families of one transporter superfamily:

1.A.14 - The Calcium Transporter A (CaTA) (formerly the Testis-Enhanced Gene Transfer (TEGT) Family1.A.26 - The Mg2+ Transporter-E (MgtE) Family
1.A.76 - The Magnesium Transporter1 (MagT1) Family
2.A.43 - The Lysosomal Cystine Transporter (LCT) Family
2.A.52 - The Ni2+-Co2+ Transporter (NiCoT) Family
2.A.58 - The Phosphate:Na+ Symporter (PNaS) Family
2.A.82 - The Organic Solute Transporter (OST) Family
2.A.102 - The 4-Toluene Sulfonate Uptake Permease (TSUP) Family
2.A.112 - The KX Blood-group Antigen (KXA) Family
2.A.123 - The Sweet; PQ-loop; Saliva; MtN3 (Sweet) Family
3.E.1 - The Ion-translocating Microbial Rhodopsin (MR) Family
4.B.1 - The Nicotinamide Ribonucleoside (NR) Uptake Permease (PnuC) Family
9.A.14 - The G-protein-coupled receptor (GPCR) Family
9.B.45 - The Fungal Mating-type Pheromone Receptor (MAT-PR) Family
9.B.191 - The Endoplasmic Reticulum Retention Receptor (KDELR) Family

This is Transporter-Opsin-G protein-coupled receptor (TOG) Superfamily (Transporter Classification Database).